Automatic matches of the figure's words to Homo sapiens gene names (unchecked): SRC, STAT3, RAP1GAP, GSK3B, PAX6

Caption: CB1 cannabinoid receptor signaling and regulation of neural stem/progenitor cell proliferation. CB1 receptors are coupled to Gi proteins, thereby mediating the inhibition of adenylyl cyclase (AC) and protein kinase A (PKA). CB1 receptor coupling to Gisignalling is also associated with activation of the extracellular signal-regulated kinase (ERK) pathway via different mechanisms. Direct activation of the PI3K/Akt and ERK pathways by CB1 receptors may converge, thus synergizing with their activation by other receptors such as growth factor receptors with tyrosine kinase activity (RTK). CB1 receptor-induced activation of RTKs can occur by promoting the processing of membrane-bound growth factor inactive precursors to yield active growth factors, or by activating intracellular Src family protein kinases. In some circumstances, CB1 activity can antagonize RTK-mediated ERK signaling. Activation of the CB1 receptor ultimately controls different transcriptional regulators, including CREB, STAT-3, PAX-6 and β-catenin. The CB1 receptor may also regulate mammalian target of rapamycin complex 1 (mTORC1) in NPs as it occurs in differentiated neurons. Permission to use figure was obtained from [] and Creative Commons (https://creativecommons.org/licenses/by/4.0/)
Paper: The grass isn’t always greener: The effects of cannabis on embryological development. Joseph Friedrich, et al. BMC Pharmacol Toxicol. 2016;17:45. PMC5041313, F2
Pathway figure: CB1 cannabinoid receptor signaling and regulation of neural stem/progenitor cell proliferation
